# Mlxipl (MLX interacting protein-like)

Organism: Rattus norvegicus
Source: PhosphoSitePlus regulatory sites

Modified sites with a known effect (5):
- S140 phosphorylation: QYVQRRKsPVCGFVT | function: molecular association, regulation; intracellular localization; activity, inhibited | process: transcription, altered | protein binding: 14-3-3 beta (induced); KPNA2 (disrupted) | note: inhibits nuclear localization of ChREBP under low glucose conditions | PMID 18606808; 21665952
- S196 phosphorylation: KKRLRKSsREGDFLA | function: molecular association, regulation; intracellular localization; activity, inhibited | process: transcription, altered | protein binding: 14-3-3 beta (induced); KPNA1 (induced); KPNA2 (disrupted) | note: inhibits nuclear localization of ChREBP under low glucose conditions | PMID 11698644; 18606808; 21665952
- S568 phosphorylation: TLLRPPEsPDAVPEI | function: activity, inhibited | process: transcription, inhibited | other binding: DNA (disrupted) | PMID 11724780
- S627 phosphorylation: SGSERRPsGDLNSIQ | process: transcription, altered | note: inhibits the DNA-binding activity of ChREBP | PMID 11698644
- T666 phosphorylation: KMENRRItHISAEQK | domain HLH | function: intracellular localization | process: transcription, altered | note: inhibits the DNA-binding activity of ChREBP | PMID 11698644

Protein type: Transcription factor
UniProt: Q8VIP2
